Type: chemical
Organism: Homo sapiens

Targets:
[this chemical] down-regulates the activity of CYP19A1 by chemical inhibition. PMID 7083195

Regulator: androsta-1,4,6-triene-3,17-dione
Identifier: CHEBI:131190